Ketone Body Metabolism (PW002484)

Organism: Saccharomyces cerevisiae S288C
Source: YMDB

Reactions of these enzymes among the pathway's metabolites:
1. 3-Hydroxy-3-methylglutaryl-CoA + hydron + Coenzyme A <=> Acetyl-CoA + water + acetoacetyl-CoA; enzyme: Hydroxymethylglutaryl-CoA synthase (ERG13)
2. Acetyl-CoA + acetoacetyl-CoA + water => 3-Hydroxy-3-methylglutaryl-CoA + Coenzyme A; enzyme: Hydroxymethylglutaryl-CoA synthase (ERG13)
3. Acetoacetyl-CoA => 3-Hydroxy-3-methylglutaryl-CoA; enzyme: Hydroxymethylglutaryl-CoA synthase (ERG13)

Proteins:
Hydroxymethylglutaryl-CoA synthase (ERG13, YML126C, P54839)

Metabolites:
Coenzyme A; Acetyl-CoA; acetoacetyl-CoA; 3-Hydroxy-3-methylglutaryl-CoA; (S)-3-hydroxy-3-methylglutaryl-CoA; water; Geranyl acetone